Dlk2 (MGI:MGI:2146838)
GO-CAM causal activity model. Organism: Mus musculus.

Annotated activities:
- Dlk2 has identical protein binding; input Dlk2 [PMID 21419176]
- Dlk2 acts causally upstream of or within negative regulation of Notch signaling pathway [PMID 21419176]
- Dlk2 has protein binding; input Dlk1 [PMID 21419176]
- Dlk2 has protein binding; input Notch1 [PMID 21419176]